1-hydroxy-2-naphthoic acid
Homo sapiens, Comparative Toxicogenomics Database, MeSH C050175

Interactions in context:
- [1-hydroxy-2-naphthoic acid binds to and results in increased activity of AHR protein] which results in increased expression of CYP1A1 mRNA (PMID 27837168)
- [1-hydroxy-2-naphthoic acid binds to and results in increased activity of AHR protein] which results in increased expression of CYP1B1 mRNA (PMID 27837168)
